4-hydroxyisophthalate (cpd23114) in ModelSEED biochemistry

formula C8H4O5, charge -2, mass 182.0; SMILES O=C([O-])c1ccc(O)c(C(=O)[O-])c1; InChIKey BCEQKAQCUWUNML-UHFFFAOYSA-L

Synonyms: 4-hydroxyisophthalic acid

MetaCyc CPD-11865, CPD-18294

Formed in:
- H2O + NAD + 3-formyl-4-hydroxybenzoate => NADH + 2 H+ + 4-hydroxyisophthalate (rxn44529)
Consumed in:
- NADPH + O2 + 2 H+ + 4-hydroxyisophthalate => H2O + NADP + CO2 + Protocatechuate (rxn42482)